Organism: Ignicoccus hospitalis (strain KIN4/I / DSM 18386 / JCM 14125)

Sub-pathway: L-seryl-tRNA(Sec) from L-serine and tRNA(Sec)
Step 1 of 1: Serine--tRNA ligase, gene serS (Igni_0990), UniProt A8AB67, EC 6.1.1.11
  tRNA(Ser) + L-serine + ATP = L-seryl-tRNA(Ser) + AMP + diphosphate + H(+) [RHEA:12292]
  tRNA(Sec) + L-serine + ATP = L-seryl-tRNA(Sec) + AMP + diphosphate + H(+) [RHEA:42580]
  Location: Cytoplasm
  Evidence for the pathway: by sequence model

Pathway: selenocysteinyl-tRNA(Sec) biosynthesis (aminoacyl-trna biosynthesis) in Ignicoccus hospitalis (strain KIN4/I / DSM 18386 / JCM 14125).
